# Marseilleviridae DNA-directed RNA polymerase subunit alpha
KEGG ortholog K26657

[Functional classification]
- KEGG Orthology (KO) > Not Included in Pathway or Brite > Unclassified: genetic information processing > Viral proteins
